toluene degradation VI (anaerobic)

Organisms with evidence: Thauera aromatica, Aromatoleum toluolicum, Rhodopseudomonas palustris, Syntrophus aciditrophicus, Pseudomonas simiae, Homo sapiens, Enterococcus faecalis, Clostridium kluyveri, Cupriavidus necator, Metallosphaera sedula, Escherichia coli str. K-12 substr. MG1655, Cereibacter sphaeroides, Clostridium acetobutylicum ATCC 824, Methylibium petroleiphilum PM1, Saccharomyces cerevisiae, Arabidopsis thaliana, Methanothermococcus thermolithotrophicus, Clostridium acetobutylicum, Clostridium beijerinckii, Pseudomonas putida, Pseudomonas putida KT2440
Source: MetaCyc
The source copy stores no step order; order and directions below are inferred from shared metabolites.

Identifier: PWY-5184
Pathway class: Toluene Degradation
Sub-pathways: benzoyl-CoA degradation II (anaerobic); glutaryl-CoA degradation; toluene degradation to benzoyl-CoA (anaerobic)
Expected taxonomic range: Pseudomonadota
Key reactions: benzylsuccinate synthase; cyclohexa-1,5-diene-1-carboxyl-CoA hydratase

Steps:
1. toluene + fumarate => (R)-2-benzylsuccinate (EC 4.1.99.11; RXN-863)
   enzyme: benzylsuccinate synthase [Thauera aromatica], encoded by bssC (O87942) + bssB (O87944) + bssA (O87943); inhibited by benzyl alcohol, benzaldehyde
   enzyme: benzylsuccinate synthase [Azoarcus sp. T], encoded by bssA (Q8VPT7) + bssB (Q8VPT6) + bssC (Q8VPT8)
2. succinyl-CoA + (R)-2-benzylsuccinate <=> succinate + (R)-benzylsuccinyl-CoA (EC 2.8.3.15; RXN-864)
   enzyme: succinyl-CoA:benzylsuccinate CoA-transferase [Thauera aromatica], encoded by bbsE (Q9KJF0) + bbsF (Q9KJE9)
   follows step 6
3. (R)-benzylsuccinyl-CoA + an oxidized electron-transfer flavoprotein + H+ => (E)-2-benzylidenesuccinyl-CoA + a reduced electron-transfer flavoprotein (EC 1.3.8.3; RXN-865)
   enzyme: benzylsuccinyl-CoA dehydrogenase [Thauera aromatica], encoded by bbsG (Q9KJE8); cofactors: FAD; inhibited by S-benzylsuccinyl-CoA
4. (E)-2-benzylidenesuccinyl-CoA + H2O => 2-carboxymethyl-3-hydroxyphenylpropanoyl-CoA (EC 4.2.1.180; RXN-902)
   enzyme: 2-carboxymethyl-3-hydroxyphenylpropanoyl-CoA dehydratase [Thauera aromatica], encoded by bbsH (Q9KJE7)
5. 2-carboxymethyl-3-hydroxyphenylpropanoyl-CoA + NAD+ => benzoylsuccinyl-CoA + NADH + H+ (EC 1.1.1.429; RXN-905)
   enzyme: 2-carboxymethyl-3-hydroxyphenylpropanoyl-CoA dehydrogenase [Thauera aromatica], encoded by bbsC (Q9KJF2) + bbsD (Q9KJF1)
6. benzoylsuccinyl-CoA + coenzyme A => benzoyl-CoA + succinyl-CoA (EC 2.3.1.310; RXN-904)
   enzyme: benzoylsuccinyl-CoA thiolase [Thauera aromatica], encoded by bbsB (Q9KJF3)
7. benzoyl-CoA + 2 reduced ferredoxin [iron-sulfur] cluster + 2 ATP + 2 H2O => cyclohex-1,5-diene-1-carbonyl-CoA + 2 oxidized ferredoxin [iron-sulfur] cluster + 2 ADP + 2 phosphate (EC 1.3.7.8; 1.3.99.15-RXN)
   enzyme: benzoyl-CoA reductase [Thauera aromatica], encoded by bcrA (O87876) + bcrB (O87875) + bcrC (O87874) + bcrD (O87877); cofactors: a [4Fe-4S] iron-sulfur cluster, Mg2+
   enzyme: benzoyl-CoA reductase [Rhodopseudomonas palustris], encoded by badD (O07460) + badE (O07461) + badF (O07462) + badG (O07463)
   enzyme: benzoyl-CoA reductase [Syntrophus aciditrophicus], encoded by SYN_02587 (SYNAS_02220); cofactors: FAD
8. cyclohex-1,5-diene-1-carbonyl-CoA + H2O <=> 6-hydroxycyclohex-1-ene-1-carbonyl-CoA (EC 4.2.1.100; 4.2.1.100-RXN)
   enzyme: cyclohexa-1,5-diene-1-carboxyl-CoA hydratase, gene not recorded (protein cyclohexa-1,5-diene-1-carboxyl-CoA hydratase subunit)
   enzyme: cyclohexa-1,5-dienecarbonyl-CoA hydratase [Syntrophus aciditrophicus], encoded by bamR (Q2LXU6)
   enzyme: cyclohexa-1,5-diene-1-carboxyl-CoA hydratase [Thauera aromatica], encoded by dch
9. 6-hydroxycyclohex-1-ene-1-carbonyl-CoA + NAD+ <=> H+ + 6-oxocyclohex-1-ene-1-carbonyl-CoA + NADH (EC 1.1.1.368; HADTHAUERA-RXN)
   enzyme: 6-hydroxycyclohex-1-ene-1-carbonyl-CoA dehydrogenase [Thauera aromatica], encoded by had (O87871); cofactors: Zn2+
10. 6-oxocyclohex-1-ene-1-carbonyl-CoA + H2O <=> 2-hydroxy-6-oxocyclohexane-1-carbonyl-CoA (RXN-15012)
   enzyme: 6-oxocyclohex-1-ene-1-carbonyl-CoA hydrolase [Thauera aromatica], encoded by oah
   enzyme: 6-oxocyclohex-1-ene-1-carbonyl-CoA hydrolase [Syntrophus aciditrophicus], encoded by bamA (SYNAS_30260)
11. 2-hydroxy-6-oxocyclohexane-1-carbonyl-CoA + H2O <=> 3-hydroxypimeloyl-CoA + H+ (RXN-15013)
   enzyme: 6-oxocyclohex-1-ene-1-carbonyl-CoA hydrolase [Thauera aromatica], encoded by oah
   enzyme: 6-oxocyclohex-1-ene-1-carbonyl-CoA hydrolase [Syntrophus aciditrophicus], encoded by bamA (SYNAS_30260)
12. 3-hydroxypimeloyl-CoA + NAD+ <=> H+ + NADH + 3-oxopimeloyl-CoA (EC 1.1.1.259; 1.1.1.259-RXN)
   no enzyme is linked to this step in the database
13. 3-oxopimeloyl-CoA + coenzyme A <=> glutaryl-CoA + acetyl-CoA (EC 2.3.1.-; RXN-8032)
   enzyme: 3-oxopimeloyl-CoA:CoA acetyltransferase [Rhodopseudomonas palustris], encoded by pimB (Q6N3H9)
14. 2 acetyl-CoA <=> acetoacetyl-CoA + coenzyme A (EC 2.3.1.16, 2.3.1.9; ACETYL-COA-ACETYLTRANSFER-RXN)
   enzyme: acetyl-CoA C-acetyltransferase [Pseudomonas simiae], encoded by PS417_10515 (A0A1N7U0F8)
   enzyme: acetyl-CoA acetyltransferase [Homo sapiens], encoded by ACAT1 (P24752); activated by Na+ (allosteric), K+ (allosteric)
   enzyme: acetyl-CoA C-acetyltransferase [Enterococcus faecalis], encoded by mvaE (Q9FD70); inhibited by coenzyme A (competitive)
   enzyme: acetyl-CoA acetyltransferase [Clostridium kluyveri], encoded by thlA1 (A5N3I5); cofactors: L-selenomethionine
   enzyme: acetyl-CoA C-acetyltransferase, gene not recorded (protein acetyl-CoA C-acetyltransferase monomer)
   enzyme: acetyl-CoA acetyltransferase [Cupriavidus necator], encoded by phbA (H16_A1438)
   enzyme: acetyl-CoA C-acetyltransferase [Cupriavidus necator], encoded by bktB (H16_A1445)
   enzyme: acetoacetyl-CoA β-ketothiolase [Metallosphaera sedula], encoded by Msed_0656 (A4YEH9)
   enzyme: acetoacetyl-CoA thiolase, gene not recorded
   enzyme: acetyl-CoA acetyltransferase [Escherichia coli], encoded by atoB (b2224); inhibited by acetoacetyl-CoA; located in cytosol
   enzyme: acetyl-CoA acetyltransferase [Cereibacter sphaeroides], encoded by phaA (Q3IZW1)
   enzyme: acetyl-CoA acetyltransferase [Homo sapiens], encoded by ACAT2 (Q9BWD1)
   enzyme: acetyl-CoA acetyltransferase [Clostridium acetobutylicum], encoded by thl (CA_C2873); inhibited by iodoacetamide, 5,5'-dithio-bis-2-nitrobenzoate, coenzyme A (competitive), ATP, butanoyl-CoA; located in cytosol
   enzyme: acetyl-CoA C-acetyltransferase [Methylibium petroleiphilum PM1], encoded by Mpe_A3367 (A2SL81)
   enzyme: acetyl-CoA acetyltransferase [Saccharomyces cerevisiae], encoded by ERG10 (YPL028W); located in cytoplasm
   enzyme: acetyl-CoA acetyltransferase [Arabidopsis thaliana], encoded by AACT2, AACT1
   enzyme: acetyl-CoA acetyltransferase [Methanothermococcus thermolithotrophicus], encoded by mvaE (A0A384E138)
15. acetoacetyl-CoA + NADH + H+ <=> (S)-3-hydroxybutanoyl-CoA + NAD+ (EC 1.1.1.35; RXN-11662)
   enzyme: (S)-3-hydroxybutanoyl-CoA dehydrogeanse [Methylibium petroleiphilum PM1], encoded by mdpX (A2SP28)
   enzyme: (S)-3-hydroxybutyryl-CoA dehydrogenase [Metallosphaera sedula], encoded by Msed_0399 (A4YDS4)
   enzyme: hydroxybutyryl-coA dehydrogenase [Clostridium acetobutylicum], encoded by hbd (CA_C2708)
   enzyme: (S)-3-hydroxybutyryl-CoA dehydrogenase [Clostridium beijerinckii], encoded by hbd (Q8RMI3)
16. (S)-3-hydroxybutanoyl-CoA <=> H2O + crotonyl-CoA (EC 4.2.1.150; RXN-11667)
   enzyme: (S)-3-hydroxybutanoyl-CoA hydro-lyase (crotonoyl-CoA-forming), gene not recorded (protein enoyl-CoA hydratase subunit)
   enzyme: crotonase [Clostridium kluyveri], encoded by crt1 (A5N5C7)
   enzyme: crotonyl-CoA hydratase [Metallosphaera sedula], encoded by Msed_0399 (A4YDS4)
   enzyme: (S)-3-hydroxybutanoyl-CoA hydratase, gene not recorded (protein enoyl-CoA hydratase)
   enzyme: 3-hydroxybutyryl-CoA dehydratase [Clostridium acetobutylicum], encoded by crt (CA_C2712); inhibited by crotonyl-CoA
   enzyme: (S)-3-hydroxybutanoyl-CoA dehydrogenase [Pseudomonas putida], encoded by ech
17. glutaryl-CoA + an oxidized electron-transfer flavoprotein + H+ <=> (E)-glutaconyl-CoA + a reduced electron-transfer flavoprotein (GLUTARYL-COA-DEHYDROG-RXN)
   enzyme: glutaryl-CoA dehydrogenase, encoded by gcdH
   enzyme: glutaryl-CoA dehydrogenase [Pseudomonas putida], encoded by gcdH (Q88RH2); located in cytosol
   follows step 13
18. (E)-glutaconyl-CoA + H+ => CO2 + crotonyl-CoA (EC 4.1.1.70; GLUTACONYL-COA-DECARBOXYLASE-RXN)
   enzyme: glutaryl-CoA dehydrogenase, encoded by gcdH
   enzyme: glutaryl-CoA dehydrogenase [Pseudomonas putida], encoded by gcdH (Q88RH2); located in cytosol

Genes (47): bssC, bssB, bssA, bbsE, bbsF, bbsG, bbsH, bbsC, bbsD, bbsB, bcrA, bcrB, bcrC, bcrD, badD, badE, badF, badG, SYN_02587, bamR, dch, had, oah, bamA, pimB, PS417_10515, ACAT1, mvaE, thlA1, phbA, bktB, Msed_0656, atoB, phaA, ACAT2, thl, Mpe_A3367, ERG10, AACT2, AACT1, mdpX, Msed_0399, hbd, crt1, crt, ech, gcdH
